3-[[6-(3-aminophenyl)-7H-pyrrolo[2,3-d]pyrimidin-4-yl]oxy]phenol
Type: chemical
Organism: Homo sapiens
Identifier: CHEBI:91384

Targets:
3-[[6-(3-aminophenyl)-7H-pyrrolo[2,3-d]pyrimidin-4-yl]oxy]phenol (chemical) down-regulates GSK3B by chemical inhibition. Other